Network: Glycine metabolism, Ser to Gly
KEGG network element N01791, Homo sapiens
Type: Reference

## Definition
Ser+THF -- SHMT -> Gly+MTHF

## Steps
1. Ser+THF (L-Serine+Tetrahydrofolate) is converted or moved to Gly+MTHF (Glycine+5, 10-Methylenetetrahydrofolate) by SHMT (SHMT1, SHMT2).

## Metabolites
L-Serine (C00065)
Tetrahydrofolate (C00101)
Glycine (C00037)
5,10-Methylenetetrahydrofolate (C00143)

## Genes
SHMT1; serine hydroxymethyltransferase 1 (GeneID 6470)
SHMT2; serine hydroxymethyltransferase 2 (GeneID 6472)

## Network maps
Glycine, serine and arginine metabolism (nt06033)
Folate metabolism (nt06038)

## Pathways
Glycine, serine and threonine metabolism (hsa00260)
